Organisms with evidence: Escherichia coli, Homo sapiens, Arabidopsis thaliana
Source: PlantCyc 17.0

Reactions in order:
1. 2'-deoxyadenosine + ATP => H+ + dAMP + ADP (EC 2.7.1.74, 2.7.1.76, 2.7.1.145)
   enzyme: 2'-deoxyadenosine kinase [Arabidopsis thaliana], encoded by AT1G72040; evidence: PMID 18776467, 22897443. Note: The Arabidopsis thaliana genome contains a gene (DNK) predicted to encode an enzyme similar to the mammalian deoxycytidine kinase (DCK) and the mitochondrial thymidine kinase (TK2). Sequence analysis suggests that this plant enzyme could be a "living fossil" resembling the progenitor of several related mammalian enzymes. The gene was cloned and overexpressed in Escherichia coli, and the recombinant protein was purified. While the enzyme could not phosphorylate thymidine, it could phosphorylate 2'-deoxyadenosine, 2'-deoxyguanosine, 2'-deoxycytidine, and 2'-deoxyuridine. The enzyme has a substrate range almost as broad as the insect deoxynucleoside kinase (EC 2.7.1.145). In a subsequent study the recombinant enzyme was characterized for its kinetic parameters. It was shown that the Km for 2'-deoxyuridine was much higher (561 μM) than for the other three substrates (Kms in the range 14-26 μM).
2. ATP + dAMP => ADP + dADP (EC 2.7.4.13, 2.7.4.11)
   enzyme: dAMP kinase [Arabidopsis thaliana], encoded by AT5G60340; evidence: PMID 11696011, 14670601, 21749322, 16664952, 18252705, 7766884, 18162585, 23121860, 15618410. Note: Adenylate kinase (AK) is ubiquitous in the cells of all living organisms and plays a crucial role in adenine nucleotide metabolism, governing the equilibrium of adenylates in vivo. In plants the enzyme's activity has profound consequences for photosynthetic and respiratory metabolism, as well as primary metabolism under low oxygen conditions (hypoxia and anoxia). Various isoforms of AK were found in different subcellular locations and with various functions in a wide range of plant species, such as Zea mays, Solanum tuberosum, and Oryza sativa. The Arabidopsis thaliana genome contains 10 genes with an adenylate/cytidylate kinase signature, eight of which identified as putative adenylate kinases (AMK1 through AMK7 and AAK6). At least two members (AMK2 and AMK5) of this gene family are targeted to plastids, AMK3 and AMK4 are cytosolic, AMK7 is mitochondrial and AAK6 is located in the nucleus. The location of AMK1 is disputed. In one report a reduced adenylate kinase activity was observe in isolated chloroplasts from mutants with disruption of AMK1, leading to the conclusion that AMK1 is located in plastids. However, later work using a stably transformed GFP-fusion with AMK1 revealed mitochondrial localization. It is possible that this enzyme has dual targeting. Expression analysis found that AMK1 to AMK5 are much higher expressed than AMK6, and that AMK7 is expressed at the detection limit. Expression of AMK2 and AMK5 was positively correlated with the expression of genes involved in photosynthesis and major carbohydrate metabolism, and the expression of AMK3, AMK4, and AMK1 was negatively correlated with genes of photosynthesis and uncorrelated with genes of carbohydrate metabolism. A significant positive correlation was found for the expression of AMK1 with genes of light-independent energy metabolism. The AAK6 gene has been cloned and expressed in Escherichia coli, and the recombinant protein was purified and characterized. The enzyme has characteristic adenylate kinase properties, with ATP as the preferred phosphate donor and AMP as the best phosphate acceptor, although the enzyme can phosporylate a few other nucleotides, including dAMP. AAK6 T-DNA insertion mutants had decreased stem growth compared with wild-type plants, suggesting it is an essential growth factor in Arabidopsis.
3. ATP + dADP => ADP + dATP (EC 2.7.4.6)
   enzyme: dADP kinase [Arabidopsis thaliana], encoded by AT4G09320; evidence: PMID 15465053. Note: Nucleoside diphosphate kinase (NDPK) is a ubiquitous housekeeping enzyme that catalyzes the transfer of a γ-phosphoryl group from a nucleoside triphosphate (NTP) to a nucleoside diphosphate (NDP) via a transient phosphorylation of a conserved histidine residue. While all of the eukaryotic NDPKs are homohexamers, some of the prokaryotic enzymes are homotetramers. In plants, NDPKs are involved in responses to heat stress, UV-B light signaling, growth, reactive oxygen species signaling, and phytochrome signaling. Arabidopsis thaliana expresses four NDPKs, which have been named NDPK1, NDPK2, NDPK3 and NDPK4. The main difference among the different isoforms involves their regulation. For example. NDPK2 is activated by phytochromes, while NDPK1 is not. The NDPK1, NDPK2 and NDPK3 proteins were purified and crystalized, and the crystal structures were reported.
4. 2'-deoxyguanosine + ATP => H+ + dGMP + ADP (EC 2.7.1.74, 2.7.1.113, 2.7.1.145)
   enzyme: 2'-deoxyguanosine kinase [Arabidopsis thaliana], encoded by AT1G72040; evidence: PMID 18776467, 22897443. Note: The Arabidopsis thaliana genome contains a gene (DNK) predicted to encode an enzyme similar to the mammalian deoxycytidine kinase (DCK) and the mitochondrial thymidine kinase (TK2). Sequence analysis suggests that this plant enzyme could be a "living fossil" resembling the progenitor of several related mammalian enzymes. The gene was cloned and overexpressed in Escherichia coli, and the recombinant protein was purified. While the enzyme could not phosphorylate thymidine, it could phosphorylate 2'-deoxyadenosine, 2'-deoxyguanosine, 2'-deoxycytidine, and 2'-deoxyuridine. The enzyme has a substrate range almost as broad as the insect deoxynucleoside kinase (EC 2.7.1.145). In a subsequent study the recombinant enzyme was characterized for its kinetic parameters. It was shown that the Km for 2'-deoxyuridine was much higher (561 μM) than for the other three substrates (Kms in the range 14-26 μM).
5. ATP + dGMP <=> ADP + dGDP (EC 2.7.4.13, 2.7.4.12)
   enzyme: guanylate kinase [Arabidopsis thaliana], encoded by AGK1 (AT2G41880); evidence: PMID 10632732. Note: The cDNA encoding a guanylate kinase (AGK) was isolated and partially characterized from Arabidopsis thaliana. The gene (At2g41880, AGK-1) was expressed in all tissues investigated but found to be especially high in roots and leaves. The molecular function of catalyzing the reversible Mg2+-dependent transfer of the terminal phosphoryl group from ATP to GMP, or dGMP was confirmed by recombinant expression of the gene in E. coli. In addition, the AGK-1 rescued a guanylate kinase deficient mutant of yeast.
6. ATP + dGDP => ADP + dGTP (EC 2.7.4.6)
   enzyme: dGDP kinase [Arabidopsis thaliana], encoded by AT4G09320; evidence: PMID 15465053. Note: Nucleoside diphosphate kinase (NDPK) is a ubiquitous housekeeping enzyme that catalyzes the transfer of a γ-phosphoryl group from a nucleoside triphosphate (NTP) to a nucleoside diphosphate (NDP) via a transient phosphorylation of a conserved histidine residue. While all of the eukaryotic NDPKs are homohexamers, some of the prokaryotic enzymes are homotetramers. In plants, NDPKs are involved in responses to heat stress, UV-B light signaling, growth, reactive oxygen species signaling, and phytochrome signaling. Arabidopsis thaliana expresses four NDPKs, which have been named NDPK1, NDPK2, NDPK3 and NDPK4. The main difference among the different isoforms involves their regulation. For example. NDPK2 is activated by phytochromes, while NDPK1 is not. The NDPK1, NDPK2 and NDPK3 proteins were purified and crystalized, and the crystal structures were reported.

Genes (4): AT1G72040, AT5G60340, AT4G09320, AGK1

This is the pathway purine deoxyribonucleosides salvage

Identifier: PWY-7224
Pathway class: Metabolic Clusters; Purine Nucleotide Salvage
Linked pathways: 2'-deoxyadenosine -> salvage; 2'-deoxyguanosine -> salvage
Expected taxonomic range: Metazoa; Viridiplantae; Bacteria; Archaea
References: PMID 11008000, 3048401, 7494863, 6295492

Summary:
General Background Deoxyribonucleotides are synthesised de novo at the diphosphate level through reduction of the 2’-hydroxyl group of the corresponding ribonucleotides (see adenosine deoxyribonucleotides de novo biosynthesis II and guanosine deoxyribonucleotides de novo biosynthesis II). This reduction is mediated by the key enzyme ribonucleoside-diphosphate reductase. The de novo synthesis of ribonucleotides is very expensive, and organisms have adapted to salvage potential precursors from their environment. Since nucleotides can not be imported into the cell due to the negative charge of the phosphate groups, salvage is limited to free bases and nucleosides. Salvage is very important for many types of organisms and cells. It has been shown that in quiescent or terminally differentiated mammalian cells, resting in the G0 phase, ribonucleotide reductase is not produced due to a block during transcription and the cells rely on salvage for deoxyribonucleotides for DNA repair [PMID 3044582, 1696835]. Similarly, the salvage pathway is the sole provider of deoxyribonucleotides to be used in DNA repair or mitochondrial DNA replication in G1 cells. The deoxyribonucleosides enter through the cell membrane by facilitated diffusion via a low affinity, high capacity, non-concentrative nucleoside carrier protein with a wide specificity, possessed by almost all animal cells [PMID 3048401]. The next step in the salvage pathway is the phosphorylation of the nucleosides to monophosphates. Once phosphorylation occurs, the nucleotides are trapped intracellularly due to their negative charge. About This Pathway The salvage of purine deoxynucleosides to deoxynucleotides is common, but not universal. For example, the yeast Saccharomyces cerevisiae does not have the enzymes that phosphorylate purine deoxynucleosides to deoxynucleoside monophopsphates, and thus is not able to utilize this salvage pathway. Mammalian cells contain four principal nucleoside kinase salvage enzymes, namely deoxycytidine kinase (DCK, EC 2.7.1.74), thymidine kinases 1 and 2 (TK1 and TK2, EC 2.7.1.21), and deoxyguanosine kinase (DGUOK, EC 2.7.1.113). In addition, adenosine kinase (ADK, EC 2.7.1.20) should also be considered a deoxyribonucleoside salvage enzyme, because it is can phosphorylate 2'-deoxyadenosine, although with much lower efficiency that the other enzymes [PMID 7494863]. The phosphorylation of purine deoxyribonucleosides in mammalian cells is mediated predominantly by two of these enzymes, the cytosolic deoxycytidine kinase (DCK) and the mitochondrial deoxyguanosine kinase (DGUOK). The mitochondrial deoxyguanosine kinase is responsible for phosphorylation of purine deoxyribonucleosides in the mitochondrial matrix. It phosphorylate 2'-deoxyguanosine and 2'-deoxyinosine with high affinity (Km < 25 μM) and 2'-deoxyadenosine with lower affinity (Km > 60 μM) [PMID 6295492]. Despite of its name, deoxycytidine kinase catalyzes the phosphorylation of not only 2'-deoxycytidine but also 2'-deoxyadenosine and 2'-deoxyguanosine [PMID 3030413, 7494863]. The enzyme can utilize either ATP or UTP as phosphoryl donors, and based on comparison of in vitro kinetic data of cytarabine phosphorylation by both compounds it has been suggested that UTP is the in vivo relevant donor [PMID 2021937, 1406603]. While there do not appear to exist dedicated enzymes that catalyze the phosphorylation of deoxyribonucleoside 5'-monophosphates to the diphosphate form, the enzymes that catalyze the phosphorylation of ribonucleoside monophosphates, namely adenylate kinase (EC 2.7.4.3) and guanylate kinase (EC 2.7.4.8), appear to also catalyze the reaction with the deoxynucleotides in all species studied so far [PMID 11008000]. Once the diphosphate forms are generated, they are phosphorylated to the triphosphate forms by the broad-substrate range nucleoside-diphosphate kinase (EC 2.7.4.6) [PMID 1659321, 12009894].
